Organism: Homo sapiens
Source: DIANA-TarBase

Experimentally supported targets (166):
ABHD2, ABL2, ADAM9, AHNAK, ALS2, AMOTL2, AMPH, ANXA7, ARMCX2, ARNT2, ATP13A3, ATP6V1E1, ATP6V1F, AZIN1, BTRC, CACYBP, CDC34, CELF1, CEP350, CFAP97, CHCHD2, CHD6, CIAPIN1, CLDN11, CLIP1,
CNOT8, COMMD3, COPA, CPEB2, CSNK1G3, CTNNA1, CXCL12, CXCL8, CYLD, DDAH1, DDX17, DEK, DLC1, DNMT3A, DOCK1, DUSP16, EFHD2, EGR1, EIF3B, EIF4G1, ENPP2, ENTPD7, FAM120A, FASTKD2, FBXL16,
FST, GHR, GOT1, GREM1, HDAC8, HECTD1, HGS, HNRNPF, HOXA10, HSP90AA1, INSIG1, JMJD1C, KANSL2, KDM3A, KIRREL1, KLHL24, KLHL28, LMNB2, LYPLA1, LYRM1, MACF1, MAP1B, MEF2A, MGAT4A, MIDN,
MIF, MMP16, MTPN, MYO5C, NCKAP1, NDUFS1, NDUFS2, NIPBL, NPC1, NPLOC4, NUCKS1, PALS1, PAPSS1, PAQR3, PCDH17, PCLO, PDIA6, PHF10, PITPNB, PPIF, PRDX1, PRKACA, PRP4K, PRPF8, PRRX1,
PTMA, QSOX2, RAB3C, RABGAP1, RAPH1, RASSF8, RHOB, RLIM, RND3, RNF103, RPL23A, SAE1, SCAF8, SCAMP1, SDE2, SEC23A, SEC24A, SENP1, SEPTIN8, SHPRH, SLC43A3, SLC6A15, SMC2, SMURF2, SNRK,
SON, SPINT2, SPRY4, SYNJ2BP, TALDO1, TBX3, TCAF2, TDG, TET3, TGFBR3, TMEM14C, TMEM170B, TMSB10, TNPO1, TOP2B, TP53BP1, TRIM37, TSLIG3A, TTC39B, TTK, UBE2D3, UBE2G1, UCHL1, USP24, USP34,
VLDLR, VPS13C, WARS1, WNT5A, XRCC5, YAP1, YME1L1, ZEB2, ZFAND5, ZFHX4, ZFTA, ZNF217, ZNF507, ZNF655, ZNF792, ZNFX1

microRNA: hsa-miR-499a-3p
